Relations of Homo sapiens PICK1 in Comparative Toxicogenomics Database, through Pathway Commons
Pathway Commons computed the links between genes from records about chemicals. Many just mean that two genes share a chemical or a treatment in the cited papers.

PICK1 is affected by (-)-epigallocatechin 3-gallate [PMID 22079256]; 2,3,7,8-tetrachlorodibenzodioxine [PMID 21570461, 22574217]; Arsenic [PMID 25304211]; CGP 52608 [PMID 28238834]; N(alpha)-methyl-L-tryptophan [PMID 31054353]; Vanadium [PMID 19000753]; aristolochic acid A [PMID 33212167]; benzo[a]pyrene [PMID 27901495]; cisplatin [PMID 27594783]; diazinon [PMID 22964155]; doxorubicin [PMID 29803840]; paracetamol [PMID 29067470, 33387578]; potassium chromate [PMID 22079256]; temozolomide [PMID 31758290].
PICK1 is in a complex with RORA.